MNXR108590: S-adenosyl-L-methionine:16-methoxy-2,3-dihydro-3-hydroxytabersonine N-methyltransferase

Reaction: S-adenosyl-L-homocysteine (MNXM1102167) + deacetoxyvindoline (MNXM1920) + H(+) (MNXM1) = S-adenosyl-L-methionine (MNXM1363767) + (3R)-3-hydroxy-16-methoxy-2,3-dihydrotabersonine (MNXM1988)
Mass and charge balanced.
Compounds:
- S-adenosyl-L-homocysteine (MNXM1102167; chebi:57856), C14H20N6O5S, charge 0, SMILES NC1=NC=NC2=C1N=CN2[C@@H]1O[C@H](CSCC[C@H]([NH3+])C(=O)[O-])[C@@H](O)[C@H]1O
- deacetoxyvindoline (MNXM1920; chebi:57965), C23H31N2O4, charge 1, SMILES CC[C@]12C=CC[NH+]3CC[C@@]4(C5=C(C=C(OC)C=C5)N(C)[C@H]4[C@@](O)(C(=O)OC)C1)[C@@H]32
- H(+) (MNXM1; mnx:PROTON), H, charge 1, SMILES [H+]
- S-adenosyl-L-methionine (MNXM1363767; chebi:59789), C15H23N6O5S, charge 1, SMILES C[S+](CC[C@H]([NH3+])C(=O)[O-])C[C@H]1O[C@@H](N2C=NC3=C2N=CN=C3N)[C@H](O)[C@@H]1O
- (3R)-3-hydroxy-16-methoxy-2,3-dihydrotabersonine (MNXM1988; chebi:58485), C22H29N2O4, charge 1, SMILES CC[C@]12C=CC[NH+]3CC[C@@]4(C5=C(C=C(OC)C=C5)N[C@H]4[C@@](O)(C(=O)OC)C1)[C@@H]32
EC numbers: 2.1.1.99 (3-hydroxy-16-methoxy-2,3-dihydrotabersonine N-methyltransferase)

The same reaction in each source database:
- KEGG R04013 (S-adenosyl-L-methionine:16-methoxy-2,3-dihydro-3-hydroxytabersonine N-methyltransferase): S-Adenosyl-L-methionine + 16-Methoxy-2,3-dihydro-3-hydroxytabersonine <=> S-Adenosyl-L-homocysteine + Desacetoxyvindoline
- MetaCyc 2.1.1.99-RXN: S-adenosyl-L-methionine + (3R)-3-hydroxy-16-methoxy-2,3-dihydrotabersonine => S-adenosyl-L-homocysteine + deacetoxyvindoline + H+
- Rhea 11336: (3R)-3-hydroxy-16-methoxy-2,3-dihydrotabersonine + S-adenosyl-L-methionine = deacetoxyvindoline + S-adenosyl-L-homocysteine + H(+)
- ModelSEED rxn02819 (S-Adenosyl-L-methionine:16-methoxy-2,3-dihydro-3-hydroxytabersonine N-methyltransferase; 16-methoxy-2,3-dihydro-3-hydroxytabersonine N-methyltransferase; 16-methoxy-2,3-dihydro-3-hydroxytabersonine methyltransferase; 3-hydroxy-16-methoxy-2,3-dihydrotabersonine N-methyltransferase; N-methyltransferase; NMT; R04013; S-Adenosyl-L-methionine:16-methoxy-2,3-dihydro-3-hydroxytabersonine; S-adenosyl-L-methionine:16-methoxy-2,3-dihydro-3-hydroxytabersonine N-methyltransferase; S-adenosyl-L-methionine:3-hydroxy-16-methoxy-2,3-dihydrotabersonine N-methyltransferase): S-Adenosyl-L-methionine + 16-Methoxy-2,3-dihydro-3-hydroxytabersonine = S-Adenosyl-homocysteine + H+ + Deacetoxyvindoline
- ModelSEED rxn17441 (16-methoxy-2,3-dihydro-3-hydroxytabersonine N-methyltransferase; 16-methoxy-2,3-dihydro-3-hydroxytabersonine methyltransferase; 2.1.1.99-RXN.d; 3-hydroxy-16-methoxy-2,3-dihydrotabersonine N-methyltransferase; N-methyltransferase; NMT; S-Adenosyl-L-methionine:16-methoxy-2,3-dihydro-3-hydroxytabersonine; S-Adenosyl-L-methionine:16-methoxy-2,3-dihydro-3-hydroxytabersonine N-methyltransferase; S-adenosyl-L-methionine:16-methoxy-2,3-dihydro-3-hydroxytabersonine N-methyltransferase; S-adenosyl-L-methionine:3-hydroxy-16-methoxy-2,3-dihydrotabersonine N-methyltransferase): S-Adenosyl-L-methionine + 16-Methoxy-2,3-dihydro-3-hydroxytabersonine = S-Adenosyl-homocysteine + H+ + Deacetoxyvindoline
